SynGO synapse annotation of Hnrnph1
GO-CAM causal activity model. Organism: Rattus norvegicus.
Rationale: PSDs were isolated from the forebrains of 30 days old untreated rats and analysed by mass spectrometry. - Protein listed as "Heterogeneous nuclear ribonucleoprotein H" accession 10946928. Experimental description: 30-days-old rats; subspecies not specified.
Gene products: Hnrnph1

Annotated activities:
1. activity of Hnrnph1 [PMID 14532281]
   occurs in: postsynaptic density (part of forebrain) [PMID 14532281]